# COMMD1
Type: protein
Organism: Homo sapiens
Identifier: Q8N668
Protein name: COMM domain-containing protein 1

Curated causal relations that act on it:
- CLU (Clusterin) destabilizes COMMD1 by binding.
  Evidence (PMID 20068069; Homo sapiens, LNCaP cell): CLU-2 is a ubiquitin binding protein (UBP) that enhances proteasome activity. sCLU promotes degradation of COMMD1. sCLU interacts with the SCF-βTrCP E3 ligase complex, serving as a scaffolding chaperone to form a multimeric protein complex that facilitates COMMD1 and I-κB ubiquitination and proteasomal degradation.
- SCF-betaTRCP (complex: SKP1, CUL1, BTRC) destabilizes COMMD1 by ubiquitination.
  Evidence (PMID 20068069; Homo sapiens, LNCaP cell): CLU-2 is a ubiquitin binding protein (UBP) that enhances proteasome activity. sCLU promotes degradation of COMMD1. sCLU interacts with the SCF-βTrCP E3 ligase complex, serving as a scaffolding chaperone to form a multimeric protein complex that facilitates COMMD1 and I-κB ubiquitination and proteasomal degradation.